Butyryl-ACP (cpd11464) in ModelSEED biochemistry

formula C15H28N2O8PRS, charge -2, mass 427.0; SMILES *[NH2+][C@@H](COP(=O)([O-])OCC(C)(C)[C@@H](O)C(=O)NCCC(=O)NCCSC(=O)CCC)C(*)=O

Synonyms: Butanoyl-ACPs; Butanoyl-[acp]; Butyryl-ACP (n-C4:0ACP); Butyryl-[acp]; Butyryl-[acyl-carrier protein]; O-(S-butanoylpantetheine-4'-phosphoryl)-L-serine residue; O-(S-butanoylpantetheine-4'-phosphoryl)-L-serine(1-) residue; O-(S-butyrylpantetheine-4'-phosphoryl)-L-serine(1-) residue

KEGG C05745; MetaCyc Butanoyl-ACPs; ChEBI 78454; BiGG butACP

Formed in:
- NADPH + H+ + trans-but-2-enoyl-ACP <=> NADP + Butyryl-ACP (rxn12921)
- Butyryl-ACP [inside] <=> Butyryl-ACP [outside] (rxn13153)
- NADPH + H+ + Crotonyl-ACPs <=> NADP + Butyryl-ACP (rxn25638, EC 1.3.1.39)
- NADH + H+ + Crotonyl-ACPs <=> NAD + Butyryl-ACP (rxn25743, EC 1.3.1.9)
- NADPH + H+ + (2E)-butenoyl-[ACP] <=> NADP + Butyryl-ACP (rxn51446)
- NADH + H+ + (2E)-butenoyl-[ACP] <=> NAD + Butyryl-ACP (rxn53779)
Consumed in:
- NAD + Butyryl-ACP <=> NADH + 2 H+ + But-2-enoyl-[acyl-carrier protein] (rxn05322, EC 1.3.1.9, 2.3.1.86)
- Butyryl-ACP + Malonyl-acyl-carrierprotein- <=> CO2 + 3-Oxohexanoyl-[acp] + ACP (rxn05346, EC 2.3.1.179, 2.3.1.180)
- NADP + Butyryl-ACP <=> NADPH + 2 H+ + But-2-enoyl-[acyl-carrier protein] (rxn05353, EC 1.3.1.10)
- S-Adenosyl-L-methionine + Butyryl-ACP <=> H+ + 5-Methylthioadenosine + N-Butyryl-L-homoserine lactone + ACP (rxn13860, EC 2.3.1.184)
- H+ + Malonyl-CoA + Butyryl-ACP <=> CoA + CO2 + 3-Oxohexanoyl-[acp] (rxn25737, EC 2.3.1.41)
- 18 H+ + 15 Butyryl-ACP + 4 Malonyl-acyl-carrierprotein- <=> 4 CO2 + 4 3-Oxohexanoyl-[acp] + 15 ACP (rxn31460)